Increased , Fatty acid synthesis and transport leads to Increase, lipid accumulation
Key event relationship 3827, AOP-Wiki
Upstream event: Increased , Fatty acid synthesis and transport
Downstream event: Increase, lipid accumulation

Part of:
- Binding and activation of AhR/PPARγ lead to lipid metabolism disorders (AOP 646)